beta-D-Hamamelopyranose
KEGG compound C08351
Also called: beta-D-Hamamelose

Properties
* Formula: C6H12O6
* Exact mass: 180.0634
* Mol weight: 180.1559

Comment
* D-Hamamelose

Cross-references
* PubChem: 10548
* ChEBI: 28994
* NIKKAJI: J12.737J
